Rrp1b: innate immunity interactions
Curated in InnateDB. Organism: Mus musculus.

Eed interacts with Rrp1b (physical association). coimmunoprecipitation, stem cell, embryo, PMID 24457600; affinity chromatography technology, PMID 24457600